Protein Kinase Inhibitors
Bos taurus, Comparative Toxicogenomics Database, MeSH D047428

Interactions in context:
- Protein Kinase Inhibitors inhibits the reaction [Dinoprost inhibits the reaction [LHB protein results in increased abundance of Progesterone]] (PMID 15601909)
